A KEGG ortholog group

## Functional classification
* KEGG Orthology (KO) > Brite Hierarchies > Protein families: genetic information processing > Transcription factors
* Transcription factors > Eukaryotic type > Helix-turn-helix > Fork head/winged helix other regulators

The ortholog described above: forkhead box protein, other
KEGG ortholog K09411
Symbol: FOXX

## Genes in model organisms
* Drosophila melanogaster (fruit fly): FoxL1, fd96Ca, fd96Cb

## References
* Hacker U et al. Developmentally regulated Drosophila gene family encoding the fork head domain. Proc Natl Acad Sci U S A 89:8754-8 (1992) PMID:1356269
